EC 3.1.1.29: aminoacyl-tRNA hydrolase (BRENDA) (part 2 of 3)

Protein in Homo sapiens: studied in [Neth 1972]; PTRH2 (Q9Y3E5) [de Pereda 2003]; MRPL58 (Q14197) (colon carcinoma HeLa cells) [Richter 2010]; ANKZF1 (Q9H8Y5) [Verma 2018]; PTRHD1 (Q6GMV3) [Burks 2016]
Natural substrates and products in Homo sapiens: N-substituted aminoacyl-tRNA + H2O -> N-substituted amino acid + tRNA [de Pereda 2003]; peptidyl-tRNA + H2O -> peptide + tRNA [Verma 2018]
Substrates and products in Homo sapiens: N-acetyl-Leu-tRNA + H2O -> N-acetyl-Leu + tRNA [Neth 1972]; diacetyl-Lys-tRNA + H2O -> diacetyl-Lys + tRNA [de Pereda 2003]; diacetyl-Lys-tRNALys + H2O -> diacetyl-Lys + tRNA [de Pereda 2003]; diacetyl-lysine-tRNA + H2O -> diacetyl-lysine + tRNA [de Pereda 2003]; Flag-tagged CRPNSKn-tRNA + H2O -> Flag-tagged CRPNSKn + tRNA (purified recombinant Ankzf1 catalyzes deacylation) [Verma 2018]; weak binding to peptidyl-tRNA for PTRHD1, binding to tRNA is detected but also the absence of peptidyl-tRNA hydrolase activity. Thus, PTRHD1 is not a Pth and the functional consequence of nucleotide binding remains undefined [Burks 2016]
KM in Homo sapiens: 0.00022 mM for diacetyl-lysine-tRNA (27°C, pH 7.5) [de Pereda 2003]
kcat in Homo sapiens: 1.3 s-1 for diacetyl-Lys-tRNA (pH 7.5, 27°C) [de Pereda 2003]; 1.3 s-1 for diacetyl-lysine-tRNA (27°C, pH 7.5) [de Pereda 2003]
Function in Homo sapiens: physiological function (ICT1 is a member of the large mitoribosomal subunit: it behaves as an integral member of the 39S mt-LSU and a component of the intact 55S monosome) [Richter 2010]; evolution (Ankzf1 is Saccharomyces cerevisiae Vms1 homologue) [Verma 2018]; physiological function (Ankzf1 is a peptidyl-tRNA hydrolase) [Verma 2018]; evolution (performing the essential function of recycling peptidyl-tRNAs, peptidyl-tRNA hydrolases are ubiquitous in all domains of life. The multicomponent eukaryotic Pth system differs greatly from the bacterial system composed predominantly of a single Pth1 enzyme) [Burks 2016]; PTRHD1 lacks the conserved, catalytically essential His20 [Burks 2016]; physiological function (the enzyme is unable to complement a Pth1-deficient Salmonella typhimurium mutant strain. PTRHD1 does bind RNA but is not a peptidyl-tRNA hydrolase and its function needs to be determined for reclassification) [Burks 2016]
Localisation in Homo sapiens: ribosome (firmly bound, not an integral part of the ribosomal subunit) [Neth 1972]; mitochondrion (mitochondiral ribosome) [Richter 2010]; ribosome (mitochondiral ribosome) [Richter 2010]
Source tissue in Homo sapiens: erythroblast (paraproerythroblast, low activity) [Neth 1972]; granulocyte [Neth 1972]; kidney [Neth 1972]; lung [Neth 1972]; lymphocyte (low activity) [Neth 1972]; paramyeloblast [Neth 1972]; spleen [Neth 1972]; tonsil (low activity) [Neth 1972]; uterine adenocarcinoma cell [Neth 1972]; colon [Richter 2010]; HeLa cell [Richter 2010]
Variants in Homo sapiens: truncated ICT1 form lacking the N-terminal 29 residues leads to reduction in mitochondrial protein synthesis, a mutation of the GGQ domain of ICT1 by site-directed mutagenesis causes loss of cell viability [Richter 2010]; Q246L (site-directed mutagenesis, inactive active site mutant) [Verma 2018]
Subunits in Homo sapiens: dimer [Burks 2016]
Molecular weight in Homo sapiens: 23000 Da (SDS-PAGE) [Richter 2010]
Storage in Homo sapiens: PTRHD1 storage buffer is optimized in two stages using hanging microdrop screening, overview. The most favorable buffer for long-term storage and stability of PTRHD1 is 20 mM MES, 150 mM sodium chloride, pH 6.5. This buffer extends the soluble half-life at 4°C from days to many months for PTRHD1 concentrated to 0.5 mM or greater. The addition of other stabilizers (i.e. glycerol, PEG, etc.) is not pursued due to the tremendous increase in ability to store soluble PTRHD1 in solution [Burks 2016]
Crystal structure in Homo sapiens: recombinant enzyme, sitting drop vapor diffusion techniques [de Pereda 2003]; sitting-drop vapor diffusion at room temperature, 10 mg/ml protein in 100 mM HEPES, pH 7.5 and 20% polyethylene glycol 10000 is equilibrated against a reservoir of the same solution, crystals diffract to 2.0 A [de Pereda 2003]
Cloning in Homo sapiens: expression in Escherichia coli [de Pereda 2003]; full length human Pth2 clone as tempolate , subcloned into the NcoI/BamHI sites of the pET15b bacterial expression vector. The ligated plasmid is transfoirmed into Escherichia coli BL21(DE3) strain [de Pereda 2003]; expressed as GST-fusion protein in Escherichia coli Rosetta pLysS (GST later cleaved), or in human HEK293T cells as FLAG-tagged protein [Richter 2010]; gene ANKZF1, transient recombinant expression of His-tagged wild-type and mutant enzymes in HEK-293 cells [Verma 2018]; gene pth, recombinant expression of N-terminally His6-tagged enzyme in Escherichia coli strain BL21(DE3)pLysS [Burks 2016]
Purification in Homo sapiens: recombinant His-tagged Pth [de Pereda 2003]; recombinant His-tagged wild-type and mutant enzymes from Escherichia coli by nickel affinity chromatography [Verma 2018]; recombinant His6-tagged enzyme from Escherichia coli strain BL21(DE3)pLysS by metal chelating affinity chromatography, dialysis, and ultrafiltration [Burks 2016]
Names used in Homo sapiens: Pth2 [de Pereda 2003]; ICT1 (immature colon carcinoma transcript-1 with PTH activity) [Richter 2010]; peptidyl-tRNA hydrolase [Richter 2010, Verma 2018]; PTH [Richter 2010]; Ankzf1 [Verma 2018]; ZNF744 [Verma 2018]; PTRHD1 [Burks 2016]

Protein in Mycobacterium tuberculosis: gene pth, orf Rv1014c [Selvaraj 2006, Bal 2007]; pth (P9WHN7) (gene pth, orf Rv1014c) [Selvaraj 2007]; pth (P9WHN7) [Pulavarti 2008, Selvaraj 2012]; studied in [Sharma 2014]
Reaction and mechanism in Mycobacterium tuberculosis: N-substituted aminoacyl-tRNA + H2O = N-substituted amino acid + tRNA (structure-function relationship, residues Asp95 and His115 are involved in catalysis, overview) [Selvaraj 2007]
Natural substrates and products in Mycobacterium tuberculosis: the enzyme salvages tRNA from peptidyl-tRNA by hydrolyzing the ester link between the peptide and the 2'-or 3'-OH of the sugar at the end of tRNA, since accumulation of peptidyl-tRNA, due to drop-off of translating ribosomes, is toxic to the cell, overview [Selvaraj 2006]; diacetyl-lysyl-tRNALys + H2O -> diacetyl-lysine + tRNALys [Bal 2007]; the enzyme and its conserved active-site residues N12, H22 and D95 are essential for the viability of the bacteria [Bal 2007]; peptidyl-tRNA + H2O -> peptide + tRNA (peptidyl-tRNA hydrolase cleaves the ester bond between tRNA and the attached peptide in peptidyl-tRNA in order to avoid the toxicity resulting from its accumulation and to free the tRNA available for further rounds in protein synthesis) [Selvaraj 2007]; N-substituted aminoacyl-tRNA + H2O -> N-substituted amino acid + tRNA [Selvaraj 2012, Sharma 2014]
Substrates and products in Mycobacterium tuberculosis: peptidyl-tRNAL + H2O -> peptide + tRNA (cleavage of the ester bond between tRNA and the attached peptide in peptidyl-tRNA, substrate binding channel structure, overview) [Selvaraj 2007]; N-acetyl-Lys-tRNA + H2O -> N-acetyl-Lys + tRNA [Selvaraj 2012]; no activity with N-formyl-methionyl-tRNA [Sharma 2014]
KM in Mycobacterium tuberculosis: Michaelis-Menten kinetics [Bal 2007]; 0.0007 mM for diacetyl-lysyl-tRNALys [Bal 2007]
kcat in Mycobacterium tuberculosis: 1.22 s-1 for diacetyl-lysyl-tRNALys [Bal 2007]
Function in Mycobacterium tuberculosis: physiological function (peptidyl-tRNA hydrolase is an essential enzyme which acts as one of the rescue factors of the stalled ribosomes. This enzyme is required for rapid clearing of the peptidyl-tRNAs, the accumulation of which in the cell leads to cell death) [Sharma 2014]
Localisation in Mycobacterium tuberculosis: cytosol [Pulavarti 2008]
Variants in Mycobacterium tuberculosis: C166A (site-directed mutagenesis, the mutant effectively complements the enzyme-defective thermosensitive Escherichia coli mutant strain AA7852 for growth at 42°C) [Bal 2007]; C67S (site-directed mutagenesis, the mutant effectively complements the enzyme-defective thermosensitive Escherichia coli mutant strain AA7852 for growth at 42°C) [Bal 2007]; D95N (site-directed mutagenesis, the catalytic residue mutant is not able to complement the enzyme-defective thermosensitive Escherichia coli mutant strain AA7852 for growth at 42°C) [Bal 2007]; H22N (site-directed mutagenesis, the catalytic residue mutant is not able to complement the enzyme-defective thermosensitive Escherichia coli mutant strain AA7852 for growth at 42°C) [Bal 2007]; H22N (site-directed mutagenesis, the mutation affects the enzyme structure, overview) [Bal 2007]; N12D (site-directed mutagenesis, the catalytic residue mutant is not able to complement the enzyme-defective thermosensitive Escherichia coli mutant strain AA7852 for growth at 42°C) [Bal 2007]
Subunits in Mycobacterium tuberculosis: x * 20455, sequence calculation [Selvaraj 2006]; x * 21978, sequence calculation [Bal 2007]; 3D fold based on NMR and a structural model based on the Escherichia coli Pth crystal structure are generated for Mycobacterium tuberculosis Pth, structure comparison, molecular modeling, construction of a model of structural changes associated with enzyme action on the basis of the plasticity of the molecule, overview [Bal 2007]; monomer (1 * 20455, calculated from amino acid sequence) [Pulavarti 2008]; monomer [Selvaraj 2012, Sharma 2014]
Molecular weight in Mycobacterium tuberculosis: 20455 Da (x * 20455, sequence calculation) [Selvaraj 2006]; 21978 Da (x * 21978, sequence calculation) [Bal 2007]; 20455 Da (1 * 20455, calculated from amino acid sequence) [Pulavarti 2008]; 20460 Da (calculated from amino acid sequence) [Pulavarti 2008]
Thermal stability in Mycobacterium tuberculosis: thermally-induced unfolding curve for MtPth indicates a simple two-state unfolding process without any intermediates, thermodynamic stability of the enzyme, pH 6.5, 25°C, overview [Bal 2007]; 52 °C (stable up to) [Bal 2007]
Stability in Mycobacterium tuberculosis: urea/guanidinium chloride-induced unfolding curve for MtPth indicates a simple two-state unfolding process without any intermediates, pH 6.5, 25°C [Bal 2007]
Crystal structure in Mycobacterium tuberculosis: purified recombinant His-tagged enzyme, microbatch method, 0.002 ml each of the protein solution, containing 6 mg/ml protein, 20 mM Tris-HCl, pH 7.5, 100 mM NaCl and 2 mM 2-mercaptoethanol, and the precipitant solution, containing 20% w/v PEG 8000 in 0.1 M HEPES, pH 7.5, and 5% v/v 2-propanol or dioxane or 25% w/v PEG 8000, 100 mM sodium cacodylate, pH 6.6, and 5% v/v 2-propanol, are mixed, 5 days to 2 weeks, X-ray diffraction structure determination and analysis at 1.97-2.49 A resolution [Selvaraj 2006]; purified recombinant enzyme, X-ray diffraction structure determination and analysis at 1.98 A, 2.35 A, and 2.49 A resolution, molecular replacement [Selvaraj 2007]; microbatch-under-oil method, using 0.1 M HEPES pH 7.5, 15% (w/v) PEG 8000, 5% (v/v) isopropanol or 0.1 M HEPES pH 7.5 and 5% (v/v) dioxane with 25% (w/v) PEG 8000 [Selvaraj 2012]
Cloning in Mycobacterium tuberculosis: gene pth, orf Rv1014c, DNA and amino acid sequence determination, expression of the His-tagged enzyme in Escherichia coli strain BL21(DE3) [Selvaraj 2006]; gene pth, orf Rv1014c, DNA and amino acid sequence determination and analysis, expression of wild-type and mutant C-terminally His-tagged enzymes in Escherichia coli strain BL21(DE3) and in Escherichia coli thermosensitive strain AA7852, the mutant strain is able to grow at the nonpermissive temperature of 42°C, at 39°C, overexpression of MtPth in AA7852 cells allowed the cells to remain viable in the presence of up to 200 mg/ml erythromycin, overview [Bal 2007]
Purification in Mycobacterium tuberculosis: recombinant His-tagged enzyme from Escherichia coli strain BL21(DE3) by nickel affinity chromatography and dialysis [Selvaraj 2006]; recombinant His-tagged enzyme from Escherichia coli strain BL21(DE3) by nickel affinity and anion exchange chromatography [Bal 2007]
Names used in Mycobacterium tuberculosis: peptidyl-tRNA hydrolase [Selvaraj 2006, Bal 2007, Selvaraj 2007, Pulavarti 2008, Selvaraj 2012, Sharma 2014]; PTH [Selvaraj 2006, Bal 2007, Selvaraj 2007, Pulavarti 2008, Selvaraj 2012]; Rv1014c [Selvaraj 2012]; Pth1 (isoform) [Sharma 2014]; Pth2 (isoform) [Sharma 2014]

Protein in Saccharomyces cerevisiae: studied in [Jost 1969, Menez 2002]; YHR189w and YBL057c gene products [Fromant 2003]; VMS1 (Q04311) [Verma 2018]
Natural substrates and products in Saccharomyces cerevisiae: N-substituted aminoacyl-tRNA + H2O -> N-substituted amino acid + tRNA [Menez 2002]; peptidyl-tRNA + H2O -> peptide + tRNA [Verma 2018]
Substrates and products in Saccharomyces cerevisiae: N-acetyl-Val-adenosine is not a substrate, N-acetyl-Val-oligonucleotide is hydrolyzed very slowly. The specificity for the tRNA moiety does not seem to be directed towards a particular species of organism [Jost 1969]; N-acetyl-Phe-tRNA + H2O -> N-acetyl-Phe + tRNA (enzyme with broad specificity) [Jost 1969]; N-acetyl-Trp-tRNA + H2O -> N-acetyl-Trp + tRNA [Jost 1969]; N-acetyl-Val-tRNA + H2O -> N-acetyl-Val + tRNA [Jost 1969]; N-benzoyl-Gly-Gly-Phe-tRNA + H2O -> N-benzoyl-Gly-Gly-Phe + tRNA [Jost 1969]; N-benzoyl-Gly-GlyGly-Phe-tRNA + H2O -> N-benzoyl-Gly-Gly-Gly-Phe + tRNA [Jost 1969]; oligolysyl-tRNA + H2O -> oligo-Lys + tRNA [Jost 1969]; diacetyl-Lys-tRNALys + H2O -> diacetyl-Lys + tRNA [Fromant 2003]; Flag-tagged CRPNSKn-tRNA + H2O -> Flag-tagged CRPNSKn + tRNA [Verma 2018]
Metals and ions in Saccharomyces cerevisiae: Mg2+ (0.001-0.01 MgCl2 activates) [Jost 1969]
Inhibitors (-) in Saccharomyces cerevisiae: EDTA (0.01 mM) [Jost 1969]; Mg2+ (0.1 mM) [Jost 1969]; tRNA (uncharged yeast tRNA, competitive) [Jost 1969]
KM in Saccharomyces cerevisiae: 0.000001 mM for N-acetyl-phenylalanyl-tRNA (pH 7.0, 30°C) [Jost 1969]
Function in Saccharomyces cerevisiae: evolution (Vms1 is a member of a clade of eRF1 homologues that is designated the Vms1-like RF1 clade (VLRF1)) [Verma 2018]; metabolism (enzyme Vms1, which contains a Cdc48-binding VIM motif, is implicated in the ribosome quality control (RQC) pathway. The 60S subunits retain the peptidyl-tRNA nascent chains, which recruit the RQC complex comprised of Rqc1-Rqc2-Ltn1-Cdc48-Ufd1-Npl4. Nascent chains ubiquitylated by the E3/ubiquitin ligase Ltn1 are extracted from the 60S by the ATPase Cdc48-Ufd1-Npl4 and presented to the 26S proteasome for degradation. The Vms1-dependent reaction does not display strong dependence on substrate ubiquitylation) [Verma 2018]; enzyme Vms1 activity is dependent on a conserved catalytic glutamine. The putative catalytic region of Vms1 and other VLRF1 proteins is flanked by additional N- and C-terminal domains. The N-terminal C2H2-zinc finger of Vms1 is specifically related to those of Rei1 and certain SBDS paralogues, which function at late steps in 60S subunit maturation [Verma 2018]; physiological function (the Cdc48 adaptor Vms1 is a peptidyl-tRNA hydrolase. Yeast Cdc48, a AAA+ ATPase that is conserved across eukaryotes and archaea, is a protein unfoldase that engages in myriad cellular functions through binding of adaptors such as Ufd1-Npl4 (UN), which bind both Cdc48 and ubiquitylated substrate proteins) [Verma 2018]
Variants in Saccharomyces cerevisiae: Q295L (site-directed mutagenesis, inactive mutant) [Verma 2018]
pH optimum in Saccharomyces cerevisiae: 7 (N-acetyl-Val-tRNA or N-acetyl-Trp as substrate) [Jost 1969]
Storage in Saccharomyces cerevisiae: -20°C, buffer solution: 0.05 M Tris-HCl, pH 7.0, 0.01 M 2-mercaptoethanol, 0.01 M magnesium acetate, or as an ammonium sulfate precipitate, 2 months without significant loss of activity [Jost 1969]
Cloning in Saccharomyces cerevisiae: expression in Escherichia coli [Menez 2002]; gene VMS1, recombinant expression of His-tagged wild-type and mutant enzymes in Escherichia coli [Verma 2018]
Purification in Saccharomyces cerevisiae: recombinant His-tagged wild-type and mutant enzymes from Escherichia coli by nickel affinity chromatography [Verma 2018]
Names used in Saccharomyces cerevisiae: PTH [Menez 2002]; yHR189W (open reading frame on chromosome VIII) [Menez 2002]; Cdc48 adaptor [Verma 2018]; peptidyl-tRNA hydrolase [Verma 2018]; Vms1 [Verma 2018]

Protein in Fusarium culmorum: studied in [Ferreiro 1986]
Substrates and products in Fusarium culmorum: Ala-tRNA + H2O -> Ala + tRNA [Ferreiro 1986]; Leu-tRNA + H2O -> Leu + tRNA [Ferreiro 1986]; Lys-tRNA + H2O -> Lys + tRNA [Ferreiro 1986]; Met-tRNA + H2O -> Met + tRNA [Ferreiro 1986]; enzyme shows species specificity. Aminoacyl-tRNAs in which the tRNA comes from eucaryotes are equally efficient as substrates of the enzyme, when tRNA comes from procaryotic organisms it is hydrolyzed 40% less efficiently [Ferreiro 1986]; N-acetyl-Ala-tRNA + H2O -> N-acetyl-Ala + tRNA [Ferreiro 1986]; N-acetyl-Leu-tRNA + H2O -> N-acetyl-Leu + tRNA [Ferreiro 1986]; N-acetyl-Lys-tRNA + H2O -> N-acetyl-Lys + tRNA [Ferreiro 1986]; N-acetyl-Met-tRNA + H2O -> N-acetyl-Met + tRNA [Ferreiro 1986]; N-acetyl-Phe-tRNA + H2O -> N-acetyl-Phe + tRNA [Ferreiro 1986]; N-acetyl-Ser-tRNA + H2O -> N-acetyl-Ser + tRNA [Ferreiro 1986]; N-acetyl-Tyr-tRNA + H2O -> N-acetyl-Tyr + tRNA [Ferreiro 1986]; N-acetyl-Val-tRNA + H2O -> N-acetyl-Val + tRNA [Ferreiro 1986]; Phe-tRNA + H2O -> Phe + tRNA [Ferreiro 1986]; Ser-tRNA + H2O -> Ser + tRNA [Ferreiro 1986]; Tyr-tRNA + H2O -> Tyr + tRNA [Ferreiro 1986]; Val-tRNA + H2O -> Val + tRNA [Ferreiro 1986]
Metals and ions in Fusarium culmorum: Ca2+ (activation is 25% lower than with Mg2+ or Mn2+) [Ferreiro 1986]; Mg2+ (maximal activity is obtained with 20 mM Mg2+ or Mn2+) [Ferreiro 1986]; Mn2+ (maximal activity is obtained with 20 mM Mg2+ or Mn2+) [Ferreiro 1986]
Inhibitors (-) in Fusarium culmorum: deacetylated tRNA [Ferreiro 1986]; EDTA (5 mM, complete inhibition) [Ferreiro 1986]
KM in Fusarium culmorum: 0.0008 mM for N-acetyl-Phe-tRNA (pH 7.5, 30°C) [Ferreiro 1986]; 0.0008 mM for Phe-tRNA (pH 7.5, 30°C) [Ferreiro 1986]
Specific activity in Fusarium culmorum: 0.0051 µmol/min/mg [Ferreiro 1986]
Molecular weight in Fusarium culmorum: 46000 Da (gel filtration) [Ferreiro 1986]
pH optimum in Fusarium culmorum: 7.5 [Ferreiro 1986]
pH stability in Fusarium culmorum: 6-8 (30°C, 30 min, stable) [Ferreiro 1986]
Thermal stability in Fusarium culmorum: 45 °C (10 min, 70% loss of activity) [Ferreiro 1986]
Storage in Fusarium culmorum: -10°C, in presence of 1 mg/ml bovine serum albumin, no loss of activity [Ferreiro 1986]
Purification in Fusarium culmorum: partial [Ferreiro 1986]

Protein in Pyrococcus horikoshii: pth (O74017) (strain OT3) [Shimizu 2008]; alaXM (O57848) [Fukunaga 2007]; pth (O74017) [Sharma 2014]
Natural substrates and products in Pyrococcus horikoshii: N-substituted aminoacyl-tRNA + H2O -> N-substituted amino acid + tRNA [Sharma 2014]
Substrates and products in Pyrococcus horikoshii: Gly-tRNAAla + H2O -> Gly + tRNAAla [Fukunaga 2007]; Ser-tRNAAla + H2O -> Ser + tRNAAla [Fukunaga 2007]; no activity with N-formyl-methionyl-tRNA [Sharma 2014]
Metals and ions in Pyrococcus horikoshii: Zn2+ (a zinc ion is coordinated by the conserved zinc-binding cluster in the C-domain, which is expected to be the enzymatic active site) [Fukunaga 2007]
Function in Pyrococcus horikoshii: physiological function (peptidyl-tRNA hydrolase is an essential enzymewhich acts as one of the rescue factors of the stalled ribosomes. This enzyme is required for rapid clearing of the peptidyl-tRNAs, the accumulation of which in the cell leads to cell death) [Sharma 2014]
Variants in Pyrococcus horikoshii: C703A (mutation abolishes editing activity) [Fukunaga 2007]
Subunits in Pyrococcus horikoshii: dimer (x-ray crystallography) [Shimizu 2008]; monomer (1 * 25300, calculated from sequence) [Fukunaga 2007]; monomer [Sharma 2014]
Molecular weight in Pyrococcus horikoshii: 25300 Da (dynamic light-scattering) [Shimizu 2008]; 25000 Da (gel filtration) [Fukunaga 2007]; 25300 Da (1 * 25300, calculated from sequence) [Fukunaga 2007]
Crystal structure in Pyrococcus horikoshii: hanging-drop vapour-diffusion method at 20°C, crystal structure is determined at 2.7 A resolution [Fukunaga 2007]
Cloning in Pyrococcus horikoshii: expressed in Escherichia coli BL21-CodonPlus (DE3)-RIL cells [Shimizu 2008]; expression in Escherichia coli [Fukunaga 2007]
Purification in Pyrococcus horikoshii: Super Q Toyopearl 650M column chromatography, Resource Q column chromatography, and Superdex 75 gel filtration [Shimizu 2008]
Names used in Pyrococcus horikoshii: peptidyl-tRNA hydrolase 2 [Shimizu 2008]; Pth2 [Shimizu 2008]; alanyl-tRNA editing protein AlaX-M [Fukunaga 2007]; AlaX-M trans-editing enzyme [Fukunaga 2007]; PH0108 [Fukunaga 2007]; peptidyl-tRNA hydrolase [Sharma 2014]; PH1539 (locus name) [Sharma 2014]

Protein in Artemia sp.: studied in [Gallego 1982]
Substrates and products in Artemia sp.: Glu-tRNA + H2O -> Glu + tRNA [Gallego 1982]; Gly-tRNA + H2O -> Gly + tRNA [Gallego 1982]; Leu-tRNA + H2O -> Leu + tRNA [Gallego 1982]; Lys-tRNA + H2O -> Lys + tRNA [Gallego 1982]; N-acetyl-Glu-tRNA + H2O -> N-acetyl-Glu + tRNA [Gallego 1982]; N-acetyl-Leu-tRNA + H2O -> N-acetyl-Leu + tRNA [Gallego 1982]; N-acetyl-Lys-tRNA + H2O -> N-acetyl-Lys + tRNA [Gallego 1982]; N-acetyl-Phe-tRNA + H2O -> N-acetyl-Phe + tRNA [Gallego 1982]; N-acetyl-Ser-tRNA + H2O -> N-acetyl-Ser + tRNA [Gallego 1982]; N-acetyl-Val-tRNA + H2O -> N-acetyl-Val + tRNA [Gallego 1982]; Phe-tRNA + H2O -> Phe + tRNA [Gallego 1982]; Ser-tRNA + H2O -> Ser + tRNA [Gallego 1982]; Val-tRNA + H2O -> Val + tRNA [Gallego 1982]
Metals and ions in Artemia sp.: Mg2+ (the enzyme is maximally active in presence of divalent cations, Mg2+ or Mn2+. Maximal activity with 20 mM Mg2+) [Gallego 1982]; Mn2+ (the enzyme is maximally active in presence of divalent cations, Mg2+ or Mn2+. Maximal activity with 2.5 mM, 50% of the activation with Mg2+) [Gallego 1982]
Inhibitors (-) in Artemia sp.: deacetylated tRNA [Gallego 1982]; EDTA (5 mM, complete inhibition) [Gallego 1982]
Specific activity in Artemia sp.: 0.0149 µmol/min/mg [Gallego 1982]
Source tissue in Artemia sp.: larva [Gallego 1982]
Molecular weight in Artemia sp.: 55000 Da (gel filtration) [Gallego 1982]
pH optimum in Artemia sp.: 7-7.5 [Gallego 1982]
pH stability in Artemia sp.: 6-7.5 (4°C, 24 h, stable) [Gallego 1982]
Thermal stability in Artemia sp.: 50 °C (10 min, 85% loss of activity) [Gallego 1982]
Storage in Artemia sp.: -10°C, 50% glycerol, purified enzyme is stable for several months [Gallego 1982]

Protein in Staphylococcus aureus: pth (Q6YP15) [Bonin 2002]; pth (Q2G0R9) [Zhang 2015]
Natural substrates and products in Staphylococcus aureus: N-substituted aminoacyl-tRNA + H2O -> N-substituted amino acid + tRNA [Bonin 2002]; peptidyl-tRNA + H2O -> peptide + tRNA [Zhang 2015]
Substrates and products in Staphylococcus aureus: diacetyl-lysine-tRNA + H2O -> diacetyl-lysine + tRNA [Bonin 2002]; substrate-binding cleft pattern of SaPth, the cleft is conservatively composed of three segments, namely, a base loop (Gly106-Gly113 in SaPth), a gate loop (Leu89-Val100 in SaPth), and a lid loop (Gly134-Gln148 in SaPth). The base loop constitutes one side of the cleft, and the gate loop and lid loop form the other side of the cleft. A structural comparison among all of the substrate-free structures in Pths reveals three different states of substrate-binding clefts; one state is the closed state (the substrate-binding cleft is closed at both the lid and gate loops, such as in SpPth), the second is the semi-closure state (the substrate-binding cleft is closed at the gate loop but wide-open at the lid loop, such as in MtPth and MsPth), and the third is the open state (the substrate-binding cleft is wide-open when both the lid and gate loops are away from the base loop) [Zhang 2015]
Metals and ions in Staphylococcus aureus: Mg2+ (maximal activity at 5 mM) [Bonin 2002]
KM in Staphylococcus aureus: 0.0028 mM for diacetyl-lysine-tRNA (23-24°C, pH 7.2) [Bonin 2002]
Specific activity in Staphylococcus aureus: 0.07 µmol/min/mg [Bonin 2002]
Function in Staphylococcus aureus: physiological function (peptidyl-tRNA hydrolase (Pth) catalyzes the release of tRNA to relieve peptidyl-tRNA accumulation. The enzyme activity is essential for the viability of bacteria) [Zhang 2015]
Subunits in Staphylococcus aureus: x * 23000, SDS-PAGE [Bonin 2002]; monomer (1 * 21700, about, sequence calculation, 1 * 24000, recombinant His6-tagged enzyme, SDS-PAGE) [Zhang 2015]; enzyme SaPth was a monomer in solution, the dimerization of SaPth in the crystal may be related to the crystal-packing environment. Four parallel beta-strands (beta1, beta4, beta5, and beta7) form a twisted beta-sheet in the center of the molecule, two beta-strands (beta2 and beta3) are antiparallel to the beta-sheet and are located at one side of the center beta-sheet, and the third antiparallel beta-strand (beta6) is located at the other side. The beta-structure is surrounded at both sides by helices, overview [Zhang 2015]
Molecular weight in Staphylococcus aureus: 23000 Da (x * 23000, SDS-PAGE) [Bonin 2002]; 18400 Da (recombinant His6-tagged enzyme, gel filtration) [Zhang 2015]
pH optimum in Staphylococcus aureus: 7 [Bonin 2002]
pH range in Staphylococcus aureus: 6-8.5 (approx. 38% at pH 6.0, approx. 20% of maximal activity at pH 8.5) [Bonin 2002]
Crystal structure in Staphylococcus aureus: purified recombinant His6-tagged enzyme, hanging drop vapor diffusion method, mixing of 2 mg/ml protein in 20 mM Tris-HCl, pH 8.5, and 200 mM NaC with reservoir solution containing 25% PEG 3350, 0.2 M ammonium sulfate, and 0.1 M HEPES, pH 7.5, in a 1:1 ratio, at 16°C for 3 days, X-ray diffraction structure determination and analysis at 2.25 A resolution, molecular replacement using the structure of Pth from Mycobacterium tuberculosis (PDB ID 2Z2I) as the search model [Zhang 2015]
Cloning in Staphylococcus aureus: expression in Escherichia coli [Bonin 2002]; gene pth, DNA and amino acid sequence determination and analysis, molecular phylogenetic analysis, recombinant expression of C-terminally His6-tagged enzyme in Escherichia coli strain BL21(DE3) [Zhang 2015]
Purification in Staphylococcus aureus: recombinant His-tagged Pth [Bonin 2002]; recombinant C-terminally His6-tagged enzyme from Escherichia coli strain BL21(DE3) by nickel affinity chromatography and gel filtration [Zhang 2015]
Names used in Staphylococcus aureus: peptidyl-tRNA hydrolase [Bonin 2002, Zhang 2015]; PTH [Bonin 2002, Zhang 2015]; SaPth [Zhang 2015]

Protein in Vibrio cholerae serotype O1: pth (Q9KQ21) [Shahid 2018, Kabra 2017]
Natural substrates and products in Vibrio cholerae serotype O1: peptidyl-tRNA + H2O -> peptide + tRNA [Shahid 2018, Kabra 2017]
Function in Vibrio cholerae serotype O1: role of Met71 in substrate recognition and structural integrity of bacterial peptidyl-tRNA hydrolase. The interactions of M71 with N14 and H24 play an important role in optimal positioning of their side-chains relative to the peptidyl-tRNA substrate. These interactions of M71 are important for the activity, stability, and compactness of the protein. Molecular dynamics simulation of M71A mutant in comparison to wild-type, overview [Shahid 2018]; physiological function (bacterial peptidyl-tRNA hydrolase (Pth) is an essential enzyme that alleviates tRNA starvation by recycling prematurely dissociated peptidyl-tRNAs. Pth performs the essential function of hydrolyzing the peptidyl-tRNAs released in the cytoplasm because of premature termination of translation. Hydrolysis of the substrate is achieved by the coordinated action of highly conserved residues N14, H24, D97, and N118) [Shahid 2018]; malfunction (backbone dynamics of VcPth and its mutants, NMR and molecular dynamics simulation, overview) [Kabra 2017]; the activity and selectivity of the protein depends on the stereochemistry and dynamics of residues H24, D97, N118, and N14. D97-H24 interaction is critical for activity because it increases the nucleophilicity of H24. The N118 and N14 have orthogonally competing interactions with H24, both of which reduce the nucleophilicity of H24 and are likely to be offset by positioning of a peptidyl-tRNA substrate. The region proximal to H24 and the lid region exhibit slow motions that may assist in accommodating the substrate. Helix alpha3 exhibits a slow wobble with intermediate time scale motions of its N-cap residue N118, which may work as a flypaper to position the scissile ester bond of the substrate. The dynamics of interactions between the side chains of N14, H24, D97, and N118, control the catalysis of substrate by this enzyme, structure-function analysis, overview. The catalytic site resides in a crevice on the surface of the protein, active site structure analysis, NMR and molecular dynamics simulation study for structure modelling [Kabra 2017]; physiological function (bacterial peptidyl-tRNA hydrolase hydrolyzes the peptidyl-tRNAs accumulated in the cytoplasm and thereby preventing cell death by alleviating tRNA starvation) [Kabra 2017]
Localisation in Vibrio cholerae serotype O1: cytoplasm [Kabra 2017]
Variants in Vibrio cholerae serotype O1: M71A (site-directed mutagenesis, molecular dynamics (MD) simulation of M71A mutant in comparison to wild-type. In the M71A mutant structure, chain A residues N14, P15, E18, Y19, H24, P46, T68-L73, K76, N118, V149, A150, V153, L154 are involved in interfacial interaction. While for chain B, the interfacial residues are L101-V105, K107-K109, R137, H142-G144, C164, and H192-E197. This indicates that the interface is formed between the active site of chain A and the C-terminal of chain B. The intermolecular bonding network for the M71A mutant is completely different from wild-type enzyme VcPth. In the M71A mutant structure, the interface has 8 hydrogen bonds, 2 salt bridges and 6 hydrophobic interactions) [Shahid 2018]; D97N (site-directed mutagenesis, the catalytically important hydrogen bond between D97 and H24 is lost after the mutation and a new H-bond is formed between H24 and N118) [Kabra 2017]; H24N (site-directed mutagenesis, the amide group of N24 partially occupies the site of the original histidine ring. The salt bridge between H24 and D97, which is conserved in all other canonical Pth structures, is lost in the H24N mutant structure of VcPth. N24 forms a hydrogen bond with D97, and a new hydrogen bond is also formed between N14 and N24. Hydrophobic interactions of H24 with M71 and V153 are lost upon H24N mutation) [Kabra 2017]; N118D (site-directed mutagenesis, the N118D crystal structure shows a change in the side-chain orientation of D118, which results in the formation of a new hydrogen bond between NE2 of H24 and OD1 of D118 after the mutation) [Kabra 2017]; N14D (site-directed mutagenesis, backbone amide resonances for D14 and D147 cannot be assigned for the N14D mutant, loss of the conserved hydrogen bond between OD1 of N14 and N of M71, but the reciprocatory hydrogen bonding between N14 and N25, which is observed in wild-type VcPth, is conserved in the N14D mutant) [Kabra 2017]; N72D (site-directed mutagenesis, for the N72D mutant, crystal structure cannot be determined under similar conditions but NMR backbone assignments can be achieved. In the N72D mutant, the perturbations are much less in comparison to other mutants) [Kabra 2017]
Subunits in Vibrio cholerae serotype O1: in the M71A mutant structure, chain A residues N14, P15, E18, Y19, H24, P46, T68-L73, K76, N118, V149, A150, V153, L154 are involved in interfacial interaction. While for chain B, the interfacial residues are L101-V105, K107-K109, R137, H142-G144, C164, and H192-E197. This indicates that the interface is formed between the active site of chain A and the C-terminal of chain B. The intermolecular bonding network for the M71A mutant is completely different from wild-type enzyme VcPth. In the M71A mutant structure, the interface has 8 hydrogen bonds, 2 salt bridges and 6 hydrophobic interactions. The three hydrogen bonds that stabilize the interface are formed by strictly conserved residues involved in the enzyme catalysis, i.e. N and ND2 atoms of N72 with the O atoms of K195 and E197, respectively [Shahid 2018]
Thermal stability in Vibrio cholerae serotype O1: 42.9-55.6 °C (thermal stabilities of wild-type VcPth and its mutants, overview. Melting temperatures (Tm) for wild-type VcPth, and mutants N14D, H24N, N72D, D97N, and N118D are 52.08°C, 46.18°C, 48.62°C, 52.06°C, 42.93°C, and 55.56°C, respectively) [Kabra 2017]

References:
[Jost 1969] Jost, J.P.; Bock, R.M. Enzymatic hydrolysis of N-substituted aminoacyl transfer ribonucleic acid in yeast (1969), J. Biol. Chem., 244, 5866-5873.
[Neth 1972] Neth, R.; Dunlop, N.; Heller-Sch÷ch, G.; Winkler, K. Hydrolase activity for N-substituted aminoacyl-tRNA in ribosomes and supernatant fractions from human tissues and tumors (1972), Hoppe-Seyler's Z. Physiol. Chem., 353, 117-121.
[de Pereda 2003] de Pereda, J.M.; Waas, W.F.; Jan, Y.; Ruoslathi, E.; Schimmel, P.; Pascual, J. Crystral structure of a human peptidyl-tRNA hydrolase eveals a new fold and suggests basis for a bifunctional activity (2003), J. Biol. Chem., 279, 8111-8115.
[Fromant 2003] Fromant, M.; Ferri-Fioni, M.L.; Plateau, P.; Blanquet, S. Peptidyl-tRNA hydrolase from Sulfolobus solfataricus (2003), Nucleic Acids Res., 31, 3227-3235.
[Gallego 1982] Gallego, M.E.; Heredia, C.F. Purification and properties of an inducible aminoacyl-tRNA hydrolase from Artemia larvae (1982), Biochim. Biophys. Acta, 696, 57-65.
[Ferreiro 1986] Ferreiro, C.; Heredia, C.F. Purification and characterization of an aminoacyl-tRNA hydrolase from the filamentous fungus Fusarium culmorum (1986), Biochim. Biophys. Acta, 882, 410-418.
[Menez 2002] Menez, J.; Buckingham, R.H.; de Zamaroczy, M.; Campelli, C.K. Peptidyl-tRNA hydrolase in Bacillus subtilis, encoded by spoVC, is essential to vegetative growth, whereas the homologous enzyme in Saccharomyces cerevisiae is dispensable (2002), Mol. Microbiol., 45, 123-129.
[Bonin 2002] Bonin, P.D.; Choi, G.H.; Trepod, C.M.; Mott, J.E.; Lyle, S.B.; Cialdella, J.I.; Sarver, R.W.; Marshall, V.P.; Erickson, L.A. Expression, purification, and characterization of peptidyl-tRNA hydrolase from Staphylococcus aureus (2002), Protein Expr. Purif., 24, 123-130.
[Selvaraj 2006] Selvaraj, M.; Singh, N.S.; Roy, S.; Sangeetha, R.; Varshney, U.; Vijayan, M. Cloning, expression, purification, crystallization and preliminary X-ray analysis of peptidyl-tRNA hydrolase from Mycobacterium tuberculosis (2006), Acta Crystallogr. Sect. F, 62, 913-915.
[Bal 2007] Bal, N.C.; Agrawal, H.; Meher, A.K.; Arora, A. Characterization of peptidyl-tRNA hydrolase encoded by open reading frame Rv1014c of Mycobacterium tuberculosis H37Rv (2007), Biol. Chem., 388, 467-479.
[Selvaraj 2007] Selvaraj, M.; Roy, S.; Singh, N.S.; Sangeetha, R.; Varshney, U.; Vijayan, M. Structural plasticity and enzyme action: crystal structures of Mycobacterium tuberculosis peptidyl-tRNA hydrolase (2007), J. Mol. Biol., 372, 186-193.
[Shimizu 2008] Shimizu, K.; Kuroishi, C.; Sugahara, M.; Kunishima, N. Structure of peptidyl-tRNA hydrolase 2 from Pyrococcus horikoshii OT3: insight into the functional role of its dimeric state (2008), Acta Crystallogr. Sect. D, 64, 444-453.
[Pulavarti 2008] Pulavarti, S.V.; Jain, A.; Pathak, P.P.; Mahmood, A.; Arora, A. Solution structure and dynamics of peptidyl-tRNA hydrolase from Mycobacterium tuberculosis H37Rv (2008), J. Mol. Biol., 378, 165-177.
[Richter 2010] Richter, R.; Rorbach, J.; Pajak, A.; Smith, P.M.; Wessels, H.J.; Huynen, M.A.; Smeitink, J.A.; Lightowlers, R.N.; Chrzanowska-Lightowlers, Z.M. A functional peptidyl-tRNA hydrolase, ICT1, has been recruited into the human mitochondrial ribosome (2010), EMBO J., 29, 1116-1125.
[Fukunaga 2007] Fukunaga, R.; Yokoyama, S. Structure of the AlaX-M trans-editing enzyme from Pyrococcus horikoshii (2007), Acta Crystallogr. Sect. D, 63, 390-400.
[Selvaraj 2012] Selvaraj, M.; Ahmad, R.; Varshney, U.; Vijayan, M. Structures of new crystal forms of Mycobacterium tuberculosis peptidyl-tRNA hydrolase and functionally important plasticity of the molecule (2012), Acta Crystallogr. Sect. F, 68, 124-128.
[Sharma 2014] Sharma, S.; Kaushik, S.; Sinha, M.; Kushwaha, G.S.; Singh, A.; Sikarwar, J.; Chaudhary, A.; Gupta, A.; Kaur, P.; Singh, T.P. Structural and functional insights into peptidyl-tRNA hydrolase (2014), Biochim. Biophys. Acta, 1844, 1279-1288.
[Zhang 2015] Zhang, F.; Song, Y.; Niu, L.; Teng, M.; Li, X. Crystal structure of Staphylococcus aureus peptidyl-tRNA hydrolase at a 2.25 A resolution (2015), Acta Biochim. Biophys. Sin. (Shanghai), 47, 1005-1010 .
[Shahid 2018] Shahid, S.; Kabra, A.; Mundra, S.; Pal, R.K.; Tripathi, S.; Jain, A.; Arora, A. Role of methionine 71 in substrate recognition and structural integrity of bacterial peptidyl-tRNA hydrolase (2018), Biochim. Biophys. Acta, 1866, 865-874 .
[Verma 2018] Verma, R.; Reichermeier, K.M.; Burroughs, A.M.; Oania, R.S.; Reitsma, J.M.; Aravind, L.; Deshaies, R.J. Vms1 and ANKZF1 peptidyl-tRNA hydrolases release nascent chains from stalled ribosomes (2018), Nature, 557, 446-451 .
[Burks 2016] Burks, G.L.; McFeeters, H.; McFeeters, R.L. Expression, purification, and buffer solubility optimization of the putative human peptidyl-tRNA hydrolase PTRHD1 (2016), Protein Expr. Purif., 126, 49-54 .
[Kabra 2017] Kabra, A.; Shahid, S.; Pal, R.K.; Yadav, R.; Pulavarti, S.V.; Jain, A.; Tripathi, S.; Arora, A. Unraveling the stereochemical and dynamic aspects of the catalytic site of bacterial peptidyl-tRNA hydrolase (2017), RNA, 23, 202-216 .